Reaction: H2O2 + 2 Ferrocytochrome c2 <-> 2 H2O + 2 Ferricytochrome c2 (SABIO-RK)
MetaNetX Reaction: MNXR129737

Rhodobacter capsulatus: cytochrome-c peroxidase (EC 1.11.1.5).
  - Ferrocytochrome c2 + H2O2 => H2O + Ferricytochrome c2; rate law Michaelis-Menten; recombinant; pH 7.5; concentration(H2O2) 0.0001 M, concentration(unknown compound) 1.76e-09 M, kcat/Km(Ferrocytochrome c2) 3.1e+08 M^-1 s^-1, kcat 770 s^-1, Km(Ferrocytochrome c2) 2.5e-06 M, concentration(Ferrocytochrome c2) 3e-07 to 2e-05 M
  - Ferrocytochrome c2 + H2O2 => Ferricytochrome c2 + H2O; rate law Michaelis-Menten; recombinant; pH 7.5; concentration(H2O2) 0.0001 M, kcat/Km(Ferrocytochrome c2) 1.9e+08 M^-1 s^-1, concentration(Ferrocytochrome c2) 3e-07 to 2e-05 M, concentration(unknown compound) 1.76e-09 M, kcat 520 s^-1, Km(Ferrocytochrome c2) 2.8e-06 M
  - H2O2 + Ferrocytochrome c2 => Ferricytochrome c2 + H2O; rate law Michaelis-Menten; recombinant; pH 7.5; concentration(unknown compound) 1.76e-09 M, kcat 340 s^-1, Km(Ferrocytochrome c2) 5.3e-06 M, kcat/Km(Ferrocytochrome c2) 6.4e+07 M^-1 s^-1, concentration(Ferrocytochrome c2) 3e-07 to 2e-05 M, concentration(H2O2) 0.0001 M
  - Ferrocytochrome c2 + H2O2 => Ferricytochrome c2 + H2O; rate law Michaelis-Menten; recombinant; pH 7.5; Km(Ferrocytochrome c2) 7.2e-06 M, concentration(unknown compound) 1.76e-09 M, kcat 290 s^-1, concentration(H2O2) 0.0001 M, concentration(Ferrocytochrome c2) 3e-07 to 2e-05 M, kcat/Km(Ferrocytochrome c2) 4.1e+07 M^-1 s^-1
  - H2O2 + Ferrocytochrome c2 => H2O + Ferricytochrome c2; rate law Michaelis-Menten; recombinant; pH 7.5; concentration(H2O2) 0.0001 M, concentration(unknown compound) 1.76e-09 M, kcat 59 s^-1, concentration(Ferrocytochrome c2) 3e-07 to 2e-05 M, Km(Ferrocytochrome c2) 2.2e-05 M, kcat/Km(Ferrocytochrome c2) 3e+06 M^-1 s^-1
  - H2O2 + Ferrocytochrome c2 => H2O + Ferricytochrome c2; rate law Michaelis-Menten; recombinant; pH 7.5; concentration(Ferrocytochrome c2) 3e-07 to 2e-05 M, concentration(H2O2) 0.0001 M, concentration(unknown compound) 1.76e-09 M, kcat/Km(Ferrocytochrome c2) 5e+06 M^-1 s^-1, kcat 54 s^-1, Km(Ferrocytochrome c2) 1.1e-05 M
  - H2O2 + Ferrocytochrome c2 => Ferricytochrome c2 + H2O; rate law Michaelis-Menten; recombinant; pH 7.5; kcat 180 s^-1, kcat/Km(Ferrocytochrome c2) 4e+07 M^-1 s^-1, concentration(H2O2) 0.0001 M, concentration(unknown compound) 1.76e-09 M, Km(Ferrocytochrome c2) 4.5e-06 M, concentration(Ferrocytochrome c2) 3e-07 to 2e-05 M
  - H2O2 + Ferrocytochrome c2 => H2O + Ferricytochrome c2; rate law Michaelis-Menten; recombinant; pH 7.5; Km(Ferrocytochrome c2) 3e-06 M, kcat 330 s^-1, kcat/Km(Ferrocytochrome c2) 1.1e+08 M^-1 s^-1, concentration(unknown compound) 1.76e-09 M, concentration(Ferrocytochrome c2) 3e-07 to 2e-05 M, concentration(H2O2) 0.0001 M
  - H2O2 + Ferrocytochrome c2 => Ferricytochrome c2 + H2O; rate law Michaelis-Menten; recombinant; pH 7.5; concentration(unknown compound) 1.76e-09 M, concentration(H2O2) 0.0001 M, kcat 240 s^-1, concentration(Ferrocytochrome c2) 3e-07 to 2e-05 M, kcat/Km(Ferrocytochrome c2) 1.4e+07 M^-1 s^-1, Km(Ferrocytochrome c2) 1.7e-05 M
  - Ferrocytochrome c2 + H2O2 => Ferricytochrome c2 + H2O; rate law Michaelis-Menten; recombinant; pH 7.5; concentration(H2O2) 0.0001 M, Km(Ferrocytochrome c2) 5.2e-06 M, concentration(Ferrocytochrome c2) 3e-07 to 2e-05 M, kcat/Km(Ferrocytochrome c2) 6.9e+07 M^-1 s^-1, concentration(unknown compound) 1.76e-09 M, kcat 360 s^-1
  - Ferrocytochrome c2 + H2O2 => Ferricytochrome c2 + H2O; rate law Michaelis-Menten; recombinant; pH 7.5; concentration(H2O2) 0.0001 M, concentration(unknown compound) 1.76e-09 M, concentration(Ferrocytochrome c2) 3e-07 to 2e-05 M, kcat/Km(Ferrocytochrome c2) 2e+06 M^-1 s^-1, Km(Ferrocytochrome c2) 2.7e-05 M, kcat 49 s^-1
  - Ferrocytochrome c2 + H2O2 => H2O + Ferricytochrome c2; rate law Michaelis-Menten; recombinant; pH 7.5; Km(Ferrocytochrome c2) 4.4e-06 M, kcat 180 s^-1, concentration(Ferrocytochrome c2) 3e-07 to 2e-05 M, concentration(unknown compound) 1.76e-09 M, kcat/Km(Ferrocytochrome c2) 4.1e+07 M^-1 s^-1, concentration(H2O2) 0.0001 M
  - H2O2 + Ferrocytochrome c2 => H2O + Ferricytochrome c2; rate law Michaelis-Menten; recombinant; pH 7.5; kcat 290 s^-1, concentration(H2O2) 0.0001 M, concentration(unknown compound) 1.76e-09 M, Km(Ferrocytochrome c2) 8.9e-06 M, concentration(Ferrocytochrome c2) 3e-07 to 2e-05 M, kcat/Km(Ferrocytochrome c2) 3.2e+07 M^-1 s^-1
  - Ferrocytochrome c2 + H2O2 => H2O + Ferricytochrome c2; rate law Michaelis-Menten; recombinant; pH 7.5; Km(Ferrocytochrome c2) 5.6e-06 M, concentration(unknown compound) 1.76e-09 M, concentration(H2O2) 0.0001 M, concentration(Ferrocytochrome c2) 3e-07 to 2e-05 M, kcat 320 s^-1, kcat/Km(Ferrocytochrome c2) 5.6e+07 M^-1 s^-1
  - H2O2 + Ferrocytochrome c2 => Ferricytochrome c2 + H2O; rate law Michaelis-Menten; recombinant; pH 7.5; concentration(unknown compound) 1.76e-09 M, concentration(H2O2) 0.0001 M, concentration(Ferrocytochrome c2) 3e-07 to 2e-05 M, kcat 300 s^-1, Km(Ferrocytochrome c2) 1.5e-05 M, kcat/Km(Ferrocytochrome c2) 2e+07 M^-1 s^-1
  - Ferrocytochrome c2 + H2O2 => H2O + Ferricytochrome c2; rate law Michaelis-Menten; recombinant; pH 7.5; concentration(Ferrocytochrome c2) 3e-07 to 2e-05 M, kcat 470 s^-1, concentration(unknown compound) 1.76e-09 M, concentration(H2O2) 0.0001 M, Km(Ferrocytochrome c2) 1.7e-05 M, kcat/Km(Ferrocytochrome c2) 2.8e+07 M^-1 s^-1
  - H2O2 + Ferrocytochrome c2 => H2O + Ferricytochrome c2; rate law Michaelis-Menten; recombinant; pH 7.5; concentration(H2O2) 0.0001 M, Km(Ferrocytochrome c2) 2.6e-06 M, kcat 260 s^-1, concentration(Ferrocytochrome c2) 3e-07 to 2e-05 M, concentration(unknown compound) 1.76e-09 M, kcat/Km(Ferrocytochrome c2) 1e+08 M^-1 s^-1
  - Ferrocytochrome c2 + H2O2 => Ferricytochrome c2 + H2O; rate law Michaelis-Menten; recombinant; pH 7.5; concentration(unknown compound) 1.76e-09 M, concentration(H2O2) 0.0001 M, kcat/Km(Ferrocytochrome c2) 5.9e+07 M^-1 s^-1, concentration(Ferrocytochrome c2) 3e-07 to 2e-05 M, kcat 400 s^-1, Km(Ferrocytochrome c2) 6.7e-06 M
  - H2O2 + Ferrocytochrome c2 => Ferricytochrome c2 + H2O; rate law Michaelis-Menten; recombinant; pH 7.5; concentration(Ferrocytochrome c2) 3e-07 to 2e-05 M, concentration(H2O2) 0.0001 M, concentration(unknown compound) 1.76e-09 M, Km(Ferrocytochrome c2) 1.9e-05 M, kcat/Km(Ferrocytochrome c2) 1e+07 M^-1 s^-1, kcat 190 s^-1
  - H2O2 + Ferrocytochrome c2 => Ferricytochrome c2 + H2O; rate law Michaelis-Menten; recombinant; pH 7.5; kcat/Km(Ferrocytochrome c2) 8.4e+07 M^-1 s^-1, concentration(H2O2) 0.0001 M, concentration(unknown compound) 1.76e-09 M, Km(Ferrocytochrome c2) 5.2e-06 M, concentration(Ferrocytochrome c2) 3e-07 to 2e-05 M, kcat 440 s^-1
  - Ferrocytochrome c2 + H2O2 => Ferricytochrome c2 + H2O; rate law Michaelis-Menten; recombinant; pH 7.5; concentration(unknown compound) 1.76e-09 M, concentration(H2O2) 0.0001 M, concentration(Ferrocytochrome c2) 3e-07 to 2e-05 M, Km(Ferrocytochrome c2) 1.2e-06 M, kcat 620 s^-1, kcat/Km(Ferrocytochrome c2) 5.2e+08 M^-1 s^-1
  - Ferrocytochrome c2 + H2O2 => H2O + Ferricytochrome c2; rate law Michaelis-Menten; recombinant; pH 7.5; concentration(Ferrocytochrome c2) 3e-07 to 2e-05 M, Km(Ferrocytochrome c2) 1.7e-05 M, kcat 59 s^-1, concentration(unknown compound) 1.76e-09 M, concentration(H2O2) 0.0001 M, kcat/Km(Ferrocytochrome c2) 4e+06 M^-1 s^-1
  - H2O2 + Ferrocytochrome c2 => H2O + Ferricytochrome c2; rate law Michaelis-Menten; recombinant; pH 7.5; Km(Ferrocytochrome c2) 6.8e-06 M, concentration(Ferrocytochrome c2) 3e-07 to 2e-05 M, concentration(H2O2) 0.0001 M, kcat 230 s^-1, concentration(unknown compound) 1.76e-09 M, kcat/Km(Ferrocytochrome c2) 3.4e+07 M^-1 s^-1
  - Ferrocytochrome c2 + H2O2 => Ferricytochrome c2 + H2O; rate law Michaelis-Menten; recombinant; pH 7.5; kcat/Km(Ferrocytochrome c2) 1.3e+08 M^-1 s^-1, concentration(H2O2) 0.0001 M, Km(Ferrocytochrome c2) 9.4e-07 M, concentration(unknown compound) 1.76e-09 M, kcat 120 s^-1, concentration(Ferrocytochrome c2) 3e-07 to 2e-05 M
  - Ferrocytochrome c2 + H2O2 => Ferricytochrome c2 + H2O; rate law Michaelis-Menten; recombinant; pH 7.5; concentration(H2O2) 0.0001 M, kcat 680 s^-1, concentration(unknown compound) 1.76e-09 M, kcat/Km(Ferrocytochrome c2) 2.5e+08 M^-1 s^-1, concentration(Ferrocytochrome c2) 3e-07 to 2e-05 M, Km(Ferrocytochrome c2) 2.7e-06 M
  - H2O2 + Ferrocytochrome c2 => H2O + Ferricytochrome c2; rate law Michaelis-Menten; recombinant; pH 7.5; kcat/Km(Ferrocytochrome c2) 2.7e+08 M^-1 s^-1, concentration(unknown compound) 1.76e-09 M, concentration(Ferrocytochrome c2) 3e-07 to 2e-05 M, Km(Ferrocytochrome c2) 1.8e-06 M, kcat 480 s^-1, concentration(H2O2) 0.0001 M
  - Ferrocytochrome c2 + H2O2 => H2O + Ferricytochrome c2; rate law Michaelis-Menten; recombinant; pH 7.5; concentration(unknown compound) 1.76e-09 M, concentration(H2O2) 0.0001 M, concentration(Ferrocytochrome c2) 3e-07 to 2e-05 M, Km(Ferrocytochrome c2) 1.2e-06 M, kcat/Km(Ferrocytochrome c2) 2.8e+08 M^-1 s^-1, kcat 350 s^-1
  - H2O2 + Ferrocytochrome c2 => H2O + Ferricytochrome c2; rate law Michaelis-Menten; recombinant; pH 7.5; Km(Ferrocytochrome c2) 2.1e-06 M, concentration(unknown compound) 1.76e-09 M, kcat/Km(Ferrocytochrome c2) 3.2e+08 M^-1 s^-1, kcat 650 s^-1, concentration(Ferrocytochrome c2) 3e-07 to 2e-05 M, concentration(H2O2) 0.0001 M
  - H2O2 + Ferrocytochrome c2 => H2O + Ferricytochrome c2; rate law Michaelis-Menten; recombinant; pH 7.5; concentration(H2O2) 0.0001 M, concentration(Ferrocytochrome c2) 3e-07 to 2e-05 M, kcat/Km(Ferrocytochrome c2) 5.2e+08 M^-1 s^-1, concentration(unknown compound) 1.76e-09 M, kcat 650 s^-1, Km(Ferrocytochrome c2) 1.3e-06 M
  - Ferrocytochrome c2 + H2O2 => Ferricytochrome c2 + H2O; rate law Michaelis-Menten; recombinant; pH 7.5; Km(H2O2) 4e-05 M, kcat 370 s^-1, concentration(Ferrocytochrome c2) 5.8e-06 M, concentration(unknown compound) 2.3e-09 M
Also curated for: Rhodobacter capsulatus EC 1.11.1.5 cytochrome-c peroxidase (PMID 12573282).